Reaction: Kinobscurinone <-> Stealthin C (SABIO-RK)
Pathways: Biosynthesis of type II polyketide products
KEGG Reaction: R06672